glycine betaine transmethylase (gbt, PA3082)

Organism: Pseudomonas aeruginosa PAO1
Location: Outer Membrane Vesicle
General function: cellular amino acid metabolic process, methionine metabolic process, amino-acid betaine metabolic process, biological_process, choline metabolic process
Specific function: molecular_function, formate dehydrogenase (NAD+) activity

Gene Ontology
Component: cellular_component
Function: molecular_function; formate dehydrogenase (NAD+) activity
Process: cellular amino acid metabolic process; methionine metabolic process; amino-acid betaine metabolic process; biological_process; choline metabolic process